NadQ regulon
Bradyrhizobium japonicum USDA 110, RegPrecise 3

Biological process: NAD biosynthesis
Regulator family: NadQ
Regulator locus tag: bll2550
Regulog: NadQ - Rhizobiales
Regulator type: Transcription factor
Regulation mode: repressor
Size: 3 genes in 1 operons
Method: comparative genomics reconstruction; positions are relative to the first gene's start codon

Regulated operons:
Operon nadA-nadB-nadC
  Sites: ATTTACTCAGATTGAGCATAT at -117 (score 5.9); ATATACTCACATTGAGCATAA at -42 (score 6.5)
  nadA (bll2542): Quinolinate synthetase (EC 4.1.99.-)
  nadB (bll2541): L-aspartate oxidase (EC 1.4.3.16)
  nadC (bll2540): Quinolinate phosphoribosyltransferase [decarboxylating] (EC 2.4.2.19)
